cis-19-cis-39-C42oyl-ACP (cpd16916) in ModelSEED biochemistry

formula C53H99N2O8PRS, charge -1, mass 955.0

Formed in:
- NADPH + H+ + Malonyl-acyl-carrierprotein- + cis-19-C40oyl-ACP <=> H2O + NADP + CO2 + ACP + cis-19-cis-39-C42oyl-ACP (rxn13435)
Consumed in:
- 7 NADH + 7 NADPH + 14 H+ + 7 Malonyl-acyl-carrierprotein- + cis-19-cis-39-C42oyl-ACP <=> 7 H2O + 7 NAD + 7 NADP + 7 CO2 + 7 ACP + cis-19-cis-39-C56oyl-ACP (rxn13456)
- 8 NADH + 8 NADPH + 16 H+ + 8 Malonyl-acyl-carrierprotein- + cis-19-cis-39-C42oyl-ACP <=> 8 H2O + 8 NAD + 8 NADP + 8 CO2 + 8 ACP + cis-19-cis-39-C58oyl-ACP (rxn13460)